IFIT2: innate immunity interactions
Curated in InnateDB. Organism: Homo sapiens.

- IRF3 physically associates with IFIT2 promoter (physical association; IFIT2 DNA). chromatin immunoprecipitation assay, epithelial cell of lung, lung adenocarcinoma cell line, PMID 23596302